Reaction catalysed:
- FMN + ATP + H(+) = FAD + diphosphate
Rhea reactions: FMN + ATP + H(+) = FAD + diphosphate (RHEA:17237)
Cofactors recorded on its proteins: a divalent metal cation (59), Mg(2+) (17), Co(2+) (11), K(+) (8), Zn(2+) (1), Mn(2+) (1)
Pathways recorded on its proteins:
- Cofactor biosynthesis; FAD biosynthesis; FAD from FMN (94)
- Cofactor biosynthesis; FMN biosynthesis; FMN from riboflavin (ATP route) (17)

Swiss-Prot proteins (94 in 91 organisms):
- Aciduliprofundum boonei (strain DSM 19572 / T469): ribL (B5I9H4)
- Arabidopsis thaliana (Mouse-ear cress): FADS1 (Q9LZE4), RIBF1 (Q9FMW8), RIBF2 (Q8VZR0)
- Archaeoglobus fulgidus (strain ATCC 49558 / DSM 4304 / JCM 9628 / NBRC 100126 / VC-16): ribL (O28854)
- Archaeoglobus profundus (strain DSM 5631 / JCM 9629 / NBRC 100127 / Av18): ribL (D2RES5)
- Bacillus subtilis (strain 168): ribC (P54575)
- Buchnera aphidicola subsp. Acyrthosiphon pisum (strain APS) (Acyrthosiphon pisum symbiotic bacterium): ribF (P57250)
- Buchnera aphidicola subsp. Schizaphis graminum (strain Sg): ribF (Q8K9Z1)
- Caenorhabditis briggsae: flad-1 (Q626I0)
- Caenorhabditis elegans: flad-1 (Q22017)
- Candida glabrata (strain ATCC 2001 / BCRC 20586 / JCM 3761 / NBRC 0622 / NRRL Y-65 / CBS 138) (Yeast) (Nakaseomyces glabratus): FMNAT (Q6FNA9)
- Chlamydomonas reinhardtii (Chlamydomonas smithii): FADS1 (A0A2K3D179)
- Corynebacterium ammoniagenes (Brevibacterium ammoniagenes): ribF (Q59263)
- Danio rerio (Zebrafish) (Brachydanio rerio): flad1 (Q68EH8)
- Escherichia coli (strain K12): ribF (P0AG40)
- Escherichia coli O157:H7: ribF (P0AG42)
- Escherichia coli O6:H1 (strain CFT073 / ATCC 700928 / UPEC): ribF (P0AG41)
- Ferroglobus placidus (strain DSM 10642 / AEDII12DO): ribL (D3RZA9)
- Geobacillus thermodenitrificans (strain NG80-2): ribF (A4IT50)
- Haemophilus influenzae (strain ATCC 51907 / DSM 11121 / KW20 / Rd): ribF (P44957)
- Halalkalicoccus jeotgali (strain DSM 18796 / CECT 7217 / JCM 14584 / KCTC 4019 / B3): ribL (D8J4S4)
- Halobacterium salinarum (strain ATCC 29341 / DSM 671 / R1): ribL (B0R450)
- Halobacterium salinarum (strain ATCC 700922 / JCM 11081 / NRC-1) (Halobacterium halobium): ribL (Q9HRB2)
- Haloferax volcanii (strain ATCC 29605 / DSM 3757 / JCM 8879 / NBRC 14742 / NCIMB 2012 / VKM B-1768 / DS2) (Halobacterium volcanii): ribL (D4GVJ2)
- Halomicrobium mukohataei (strain ATCC 700874 / DSM 12286 / JCM 9738 / NCIMB 13541) (Haloarcula mukohataei): ribL (C7P4K0)
- Halorhabdus utahensis (strain DSM 12940 / JCM 11049 / AX-2): ribL (C7NTR1)
- Halorubrum lacusprofundi (strain ATCC 49239 / DSM 5036 / JCM 8891 / ACAM 34): ribL (B9LSN4)
- Haloterrigena turkmenica (strain ATCC 51198 / DSM 5511 / JCM 9101 / NCIMB 13204 / VKM B-1734 / 4k) (Halococcus turkmenicus): ribL (D2RTP8)
- Homo sapiens (Human): FLAD1 (Q8NFF5)
- Korarchaeum cryptofilum (strain OPF8): ribL (B1L7J8)
- Listeria monocytogenes serovar 1/2a (strain ATCC BAA-679 / EGD-e): ribCF (Q8Y7F2), ribC (Q8Y914)
- Mesocricetus auratus (Golden hamster): FLAD1 (A0A1U8CC89)
- Methanobrevibacter ruminantium (strain ATCC 35063 / DSM 1093 / JCM 13430 / OCM 146 / M1) (Methanobacterium ruminantium): ribL (D3DZ18)
- Methanobrevibacter smithii (strain ATCC 35061 / DSM 861 / OCM 144 / PS): ribL (A5ULI6)
- Methanocaldococcus fervens (strain DSM 4213 / JCM 15782 / AG86) (Methanococcus fervens): ribL (C7P607)
- Methanocaldococcus infernus (strain DSM 11812 / JCM 15783 / ME): ribL (D5VUB0)
- Methanocaldococcus jannaschii (strain ATCC 43067 / DSM 2661 / JAL-1 / JCM 10045 / NBRC 100440) (Methanococcus jannaschii): ribL (Q58579)
- Methanocaldococcus sp. (strain FS406-22): ribL (D3S3T0)
- Methanocaldococcus vulcanius (strain ATCC 700851 / DSM 12094 / M7) (Methanococcus vulcanius): ribL (C9RF94)
- Methanocella arvoryzae (strain DSM 22066 / NBRC 105507 / MRE50): ribL (Q0W933)
- Methanocella paludicola (strain DSM 17711 / JCM 13418 / NBRC 101707 / SANAE): ribL (D1YZF2)
- Methanococcoides burtonii (strain DSM 6242 / NBRC 107633 / OCM 468 / ACE-M): ribL (Q12YR1)
- Methanococcus aeolicus (strain ATCC BAA-1280 / DSM 17508 / OCM 812 / Nankai-3): ribL (A6UWK8)
- Methanococcus maripaludis (strain C5 / ATCC BAA-1333): ribL (A4FXX6)
- Methanococcus maripaludis (strain C6 / ATCC BAA-1332): ribL (A9AB01)
- Methanococcus maripaludis (strain C7 / ATCC BAA-1331): ribL (A6VFN4)
- Methanococcus maripaludis (strain DSM 14266 / JCM 13030 / NBRC 101832 / S2 / LL): ribL (Q6LYP5)
- Methanococcus vannielii (strain ATCC 35089 / DSM 1224 / JCM 13029 / OCM 148 / SB): ribL (A6UNT3)
- Methanococcus voltae (strain ATCC BAA-1334 / A3): ribL (D7DTT8)
- Methanocorpusculum labreanum (strain ATCC 43576 / DSM 4855 / Z): ribL (A2SQH8)
- Methanoculleus marisnigri (strain ATCC 35101 / DSM 1498 / JR1): ribL (A3CXW9)
- Methanohalobium evestigatum (strain ATCC BAA-1072 / DSM 3721 / NBRC 107634 / OCM 161 / Z-7303): ribL (D7E8Z9)
- Methanohalophilus mahii (strain ATCC 35705 / DSM 5219 / SLP): ribL (D5EBS7)
- Methanolacinia petrolearia (strain DSM 11571 / OCM 486 / SEBR 4847) (Methanoplanus petrolearius): ribL (E1RHM5)
- Methanopyrus kandleri (strain AV19 / DSM 6324 / JCM 9639 / NBRC 100938): ribL (Q8TXT2)
- Methanoregula boonei (strain DSM 21154 / JCM 14090 / 6A8): ribL (A7I4S0)
- Methanosarcina acetivorans (strain ATCC 35395 / DSM 2834 / JCM 12185 / C2A): ribL (Q8TPT5)
- Methanosarcina barkeri (strain Fusaro / DSM 804): ribL (Q46AS7)
- Methanosarcina mazei (strain ATCC BAA-159 / DSM 3647 / Goe1 / Go1 / JCM 11833 / OCM 88) (Methanosarcina frisia): ribL (Q8Q095)
- Methanosphaera stadtmanae (strain ATCC 43021 / DSM 3091 / JCM 11832 / MCB-3): ribL (Q2NHB2)
- Methanosphaerula palustris (strain ATCC BAA-1556 / DSM 19958 / E1-9c): ribL (B8GJN8)
- Methanospirillum hungatei JF-1 (strain ATCC 27890 / DSM 864 / NBRC 100397 / JF-1): ribL (Q2FT79)
- Methanothermobacter marburgensis (strain ATCC BAA-927 / DSM 2133 / JCM 14651 / NBRC 100331 / OCM 82 / Marburg) (Methanobacterium thermoautotrophicum): ribL (D9PX81)
- Methanothermobacter thermautotrophicus (strain ATCC 29096 / DSM 1053 / JCM 10044 / NBRC 100330 / Delta H) (Methanobacterium thermoautotrophicum): ribL (O26932)
- Methanothermus fervidus (strain ATCC 43054 / DSM 2088 / JCM 10308 / V24 S): ribL (E3GWN9)
- Methanothrix thermoacetophila (strain DSM 6194 / JCM 14653 / NBRC 101360 / PT) (Methanosaeta thermophila): ribL (A0B7A6)
- Mus musculus (Mouse): Flad1 (Q8R123)
- Mycoplasmoides gallisepticum (strain R(low / passage 15 / clone 2)) (Mycoplasma gallisepticum): ribF/mnmA (Q7NBZ0)
- Mycoplasmoides genitalium (strain ATCC 33530 / DSM 19775 / NCTC 10195 / G37) (Mycoplasma genitalium): ribF (P47391)
- Mycoplasmoides pneumoniae (strain ATCC 29342 / M129 / Subtype 1) (Mycoplasma pneumoniae): ribF (P75587)
- Natrialba magadii (strain ATCC 43099 / DSM 3394 / CCM 3739 / CIP 104546 / IAM 13178 / JCM 8861 / NBRC 102185 / NCIMB 2190 / MS3) (Natronobacterium magadii): ribL (D3SYU6)
- Natronomonas pharaonis (strain ATCC 35678 / DSM 2160 / CIP 103997 / JCM 8858 / NBRC 14720 / NCIMB 2260 / Gabara) (Halobacterium pharaonis): ribL (Q3IQ95)
- Oryza sativa subsp. japonica (Rice): RIBF (Q10BX9)
- Picrophilus torridus (strain ATCC 700027 / DSM 9790 / JCM 10055 / NBRC 100828 / KAW 2/3): ribL (Q6L0A7)
- Pongo abelii (Sumatran orangutan) (Pongo pygmaeus abelii): FLAD1 (Q5RCH4)
- Pseudomonas fluorescens: ribF (P22990)
- Pyrococcus abyssi (strain GE5 / Orsay): ribL (Q9UZ37)
- Pyrococcus furiosus (strain ATCC 43587 / DSM 3638 / JCM 8422 / Vc1): ribL (Q8U1T9)
- Pyrococcus horikoshii (strain ATCC 700860 / DSM 12428 / JCM 9974 / NBRC 100139 / OT-3): ribL (O58466)
- Rattus norvegicus (Rat): Flad1 (D4A4P4)
- Rhodococcus opacus (Nocardia opaca): ribF (O84990)
- Saccharomyces cerevisiae (strain ATCC 204508 / S288c) (Baker's yeast): FAD1 (P38913)
- Schizosaccharomyces pombe (strain 972 / ATCC 24843) (Fission yeast): nad1 (O74841)
- Shigella flexneri: ribF (P0AG43)
- Synechocystis sp. (strain ATCC 27184 / PCC 6803 / Kazusa): ribF (P73651)
- Thermococcus gammatolerans (strain DSM 15229 / JCM 11827 / EJ3): ribL (C5A1S7)
- Thermococcus kodakarensis (strain ATCC BAA-918 / JCM 12380 / KOD1) (Pyrococcus kodakaraensis (strain KOD1)): ribL (Q5JHT4)
- Thermococcus onnurineus (strain NA1): ribL (B6YXC8)
- Thermococcus sibiricus (strain DSM 12597 / MM 739): ribL (C6A439)
- Thermoplasma acidophilum (strain ATCC 25905 / DSM 1728 / JCM 9062 / NBRC 15155 / AMRC-C165): ribL (Q9HJ34)
- Thermoplasma volcanium (strain ATCC 51530 / DSM 4299 / JCM 9571 / NBRC 15438 / GSS1): ribL (Q979C2)
- Xenopus laevis (African clawed frog): flad1 (Q6ING7)

This is EC 2.7.7.2, FAD synthase.
Other names: FAD diphosphorylase; FAD pyrophosphorylase; FADS; flavin adenine dinucleotide synthetase; FMN adenylyltransferase
Class: Transferases (EC 2.-.-.-) > Transferring phosphorus-containing groups (EC 2.7.-.-) > Nucleotidyltransferases (EC 2.7.7.-)
Comments:
- Highly specific for ATP as phosphate donor.
- The cofactors FMN and FAD participate in numerous processes in all organisms, including mitochondrial electron transport, photosynthesis, fatty-acid oxidation, and metabolism of vitamin B6, vitamin B12 and folates.
- While monofunctional FAD synthetase is found in eukaryotes and in some prokaryotes, most prokaryotes have a bifunctional enzyme that exhibits both this activity and that of EC 2.7.1.26.
